Entry of EMCV into BHK-21 cells occurs via the ICAM-1-mediated Src signaling pathway
ICAM-1-mediated Src signaling pathway plays a pivotal role in encephalomyocarditis virus entry. Ruiya Lian, et al. J Virol. 2025 Aug;99(8). PMC12363205, F10

Entry of EMCV into BHK-21 cells occurs via the ICAM-1-mediated Src signaling pathway. (A) In BHK-21 cells, an interaction between ICAM-1 and Src exists prior to EMCV infection. (B) Upon infecting BHK-21 cells, EMCV recruits Src through its interaction with ICAM-1, resulting in the phosphorylation of Src. (C) The activated Src promotes the phosphorylation of Ezrin and Cav-1, thereby facilitating EMCV entry into host cells via CavME. (D) Once internalized, the viral particle is transported from early endosomes to late endosomes, ultimately completing its subsequent life-cycle activities

Candidate Homo sapiens genes, from OCR of the figure and alias matching: FYN, ICAM1, CAV1, SRC
